fabG (3-oxoacyl-[acyl-carrier-protein] reductase FabG, P0AEK2), Escherichia coli K-12

Lipid metabolism enzyme curated in SwissLipids (SLP:000000853). Curated reactions: 12.

1. 3-oxobutanoyl-[ACP] + H+ + NADPH => (3R)-hydroxybutanoyl-[ACP] + NADP+ (RHEA:41805)
2. H+ + 3-oxohexanoyl-[ACP] + NADPH => (3R)-hydroxyhexanoyl-[ACP] + NADP+ (RHEA:41825)
3. NADPH + H+ + 3-oxooctanoyl-[ACP] => NADP+ + (3R)-hydroxyoctanoyl-[ACP] (RHEA:41841)
4. NADPH + H+ + 3-oxodecanoyl-[ACP] => NADP+ + (3R)-hydroxydecanoyl-[ACP] (RHEA:41857)
5. H+ + NADPH + 3-oxohexadecanoyl-[ACP] => NADP+ + (3R)-hydroxyhexadecanoyl-[ACP] (RHEA:41905)
6. 1 H+ + 1 3-oxo-(9Z)-hexadecenoyl-[ACP] + 1 NADPH => 1 NADP+ + 1 (3R)-hydroxy-(9Z)-hexadecenoyl-[ACP] (RHEA:54929)
7. 1 NADPH + 1 3-oxopentanoyl-[ACP] + 1 H+ => 1 (3R)-hydroxypentanoyl-[ACP] + 1 NADP+ (RHEA:55101)
8. 1 H+ + 1 3-oxoheptanoyl-[ACP] + 1 NADPH => 1 NADP+ + 1 (3R)-hydroxyheptanoyl-[ACP] (RHEA:55105)
9. 1 H+ + 1 NADPH + 1 3-oxononanoyl-[ACP] => 1 (3R)-hydroxynonanoyl-[ACP] + 1 NADP+ (RHEA:55109)
10. 1 H+ + 1 NADPH + 1 3-oxo-4-methylpentanoyl-[ACP] => 1 NADP+ + 1 (3R)-hydroxy-4-methylpentanoyl-[ACP] (RHEA:55113)
11. 1 H+ + 1 3-oxo-5-methylhexanoyl-[ACP] + 1 NADPH => 1 (3R)-hydroxy-5-methylhexanoyl-[ACP] + 1 NADP+ (RHEA:55117)
12. 1 H+ + 1 3-oxo-4-methylhexanoyl-[ACP] + 1 NADPH => 1 NADP+ + 1 (3R)-hydroxy-4-methylhexanoyl-[ACP] (RHEA:55121)